Members of one enzyme class:

- Thioether and trialkylsulfonium hydrolases
- Ether hydrolases

These make up enzyme class EC 3.3.-.-: Hydrolases > Acting on ether bonds.
